RPL12P38 (Homo sapiens): relations recorded in Comparative Toxicogenomics Database

RPL12P38 is affected by aristolochic acid A [PMID 33212167]; chloropicrin [PMID 26352163]; temozolomide [PMID 31758290].